CALCOCO1
Type: protein
Organism: Homo sapiens
Identifier: Q9P1Z2
Protein name: Calcium-binding and coiled-coil domain-containing protein 1

Curated causal relations that act on it:
- TFEB (Transcription factor EB) increases the expression of CALCOCO1 by transcriptional regulation (indirect).
  Evidence (PMID 33176151): Among the differentially expressed genes, we detected upregulation of known targets in TFEB-WT and TFEB-nuc cells (Figure 2B; Tables S1 and S2), including genes functioning in lysosomal and autophagy pathways Using quantitative PCR (qPCR), we validated expression patterns observed by RNA sequencing for selected genes (CTSD, SQSTM1, MCOLN1, IL33, FAP, GPNMB, IFI30, FOLR1, and G0S2)
- SMURF1 (E3 ubiquitin-protein ligase SMURF1) acts, with unknown effect, on CALCOCO1 by ubiquitination.
  Evidence (PMID 20804422; in vitro): Recombinant proteins were used to profile substrate ubiquitination by the Smurf1 ubiquitin ligase on a global scale using protein microarrays. T Proteins ubiquitinated on the protein microarray were confirmed as potential substrates of the Smurf1 activity using an off chip in vitro ubiquitination assay.